LTP3, non-specific lipid-transfer protein 3 (Arabidopsis thaliana)

Lipid-related gene in the LIPID MAPS Proteome Database (LMP010670). Gene ID 836051. UniProt Q9LLR7.

Synonyms: lipid transfer protein 3; LTP3; MNC17.10; MNC17_10
Alternate names: non-specific lipid-transfer protein 3
Function: Plant non-specific lipid-transfer proteins transfer phospholipids as well as galactolipids across membranes. May play a role in wax or cutin deposition in the cell walls of expanding epidermal cells and certain secretory tissues (By similarity). {ECO:0000250}.
Similarity: Belongs to the plant LTP family. {ECO:0000305}.
GO function: lipid binding (IEA)
GO process: lipid transport (IEA); response to abscisic acid (IEP); response to water deprivation (IEP)
GO component: apoplast (IDA); cell wall (TAS)
Domains: Bifunctional inhibitor/plant lipid transfer protein/seed storage helical domain; Plant lipid transfer protein/Par allergen